A biochemical reaction

## Equation
Acetyl-CoA + Benzyl alcohol <=> CoA + Benzyl acetate

## Compounds
* CoA (C00010, C21H36N7O16P3S)
* Acetyl-CoA (C00024, C23H38N7O17P3S)
* Benzyl alcohol (C00556, C7H8O)
* Benzyl acetate (C15513, C9H10O2)

## Substrate-product pairs
* CoA / Acetyl-CoA (RC00004)
* Benzyl alcohol / Benzyl acetate (RC00041)

The reaction described above: acetyl-CoA:benzylalcohol O-acetyltransferase
KEGG reaction R10473

## Enzymes
* acetyl-CoA-benzylalcohol acetyltransferase (EC 2.3.1.224)

## Cross-references
* RHEA: 36150
